# lupanine 17-hydroxylase (cytochrome c)
EC 1.17.2.2
Class: Oxidoreductases > Acting on CH or CH2 groups > With a cytochrome as acceptor
Systematic name: lupanine:cytochrome c-oxidoreductase (17-hydroxylating)
Also called: lupanine dehydrogenase (cytochrome c)

## Reaction
lupanine + 2 ferricytochrome c + H2O = 17-hydroxylupanine + 2 ferrocytochrome c + 2 H+

## Reactions in KEGG
Lupanine + 2 Ferricytochrome c + H2O <=> 17-Hydroxylupanine + 2 Ferrocytochrome c + 2 H+ (R09938)

## Substrates
lupanine; ferricytochrome c; H2O

## Products
17-hydroxylupanine; ferrocytochrome c; H+

## Comment
The enzyme isolated from Pseudomonas putida contains heme c and requires pyrroloquinoline quinone (PQQ) for activity

## Orthologs
lupanine 17-hydroxylase (cytochrome c) (luh, K21676)

## History
EC 1.17.2.2 created 2012

## References
Hopper DJ et al. Lupanine hydroxylase, a quinocytochrome c from an alkaloid-degrading Pseudomonas sp. Biochem J 279 ( Pt 1):105-9 (1991) PMID:1656935
Hopper DJ and Kaderbhai MA. The quinohaemoprotein lupanine hydroxylase from Pseudomonas putida. Biochim Biophys Acta 1647:110-5 (2003) PMID:12686118
